Model of NFIL3/E4BP4 function in cell survival pathways and a proposed mechanism of action of the E2A-HLF oncoprotein in the transformation of pro-B lymphocytes
Pivotal role for the NFIL3/E4BP4 transcription factor in interleukin 3-mediated survival of pro-B lymphocytes. Satoshi Ikushima, et al. Proc Natl Acad Sci U S A. 1997 Mar 18;94(6):2609-2614. PMC20136, F5

Model of NFIL3/E4BP4 function in cell survival pathways and a proposed mechanism of action of the E2A-HLF oncoprotein in the transformation of pro-B lymphocytes. Expression of the NFIL3/E4BP4 gene is tightly regulated by IL-3 through an undefined signal transduction pathway emanating from the ligand-activated IL-3 receptor. The NFIL3/E4BP4 transcription factor binds to a consensus sequence in the promoter of downstream target genes, leading to trans-activation of critical survival signals. Because HLF and NFIL3/E4BP4 can recognize the same DNA binding site, the constitutively expressed E2A-HLF oncoprotein can replace the function of the normal IL-3-regulated transcription factor, accounting for its anti-apoptotic role in leukemogenesis. An additional prediction of the model is that the consensus binding site (TTACGTAA) could serve as a versatile regulatory switch, allowing other, still-to-be-identified mammalian CES-2 homologues to contribute to programmed cell death by acting as trans-repressors of this pathway.

Possible Homo sapiens genes, matched automatically to the figure's text: NFIL3, IL3
